Members of one enzyme class:

- Sulfurtransferases
- Sulfotransferases
- CoA-transferases
- Transferring alkylthio groups
- Thiosulfotransferases

These make up enzyme class EC 2.8.-.-: Transferases > Transferring sulfur-containing groups.
